Equation: an 11,12-saturated fatty acyl-CoA + 2 Fe(II)-[cytochrome b5] + O2 + 2 H(+) = an (11E)-Delta(11)-fatty acyl-CoA + 2 Fe(III)-[cytochrome b5] + 2 H2O
Left side:
- an 11,12-saturated fatty acyl-CoA [11,12-saturated fatty acyl-CoA(4−)]: CHEBI:84948; formula C33H53N7O17P3SR, charge -4; SMILES *CCCCCCCCCCCC(=O)SCCNC(=O)CCNC(=O)[C@H](O)C(C)(C)COP(=O)([O-])OP(=O)([O-])OC[C@H]1O[C@@H](n2cnc3c(N)ncnc32)[C@H](O)[C@@H]1OP(=O)([O-])[O-]
- O2 [dioxygen]: CHEBI:15379; formula O2, charge 0; SMILES O=O
- 2 x Fe(II)-[cytochrome b5]: GENERIC:10438; reactive part Fe(2+) (CHEBI:29033)
- 2 x H(+) [hydron]: CHEBI:15378; formula H, charge 1; SMILES [H+]
Right side:
- an (11E)-Delta(11)-fatty acyl-CoA [(11E)-Δ11-fatty acyl-CoA(4−)]: CHEBI:84949; formula C33H51N7O17P3SR, charge -4; SMILES */C=C/CCCCCCCCCC(=O)SCCNC(=O)CCNC(=O)[C@H](O)C(C)(C)COP(=O)([O-])OP(=O)([O-])OC[C@H]1O[C@@H](n2cnc3c(N)ncnc32)[C@H](O)[C@@H]1OP(=O)([O-])[O-]
- 2 x Fe(III)-[cytochrome b5]: GENERIC:10439; reactive part Fe(3+) (CHEBI:29034)
- 2 x H2O [water]: CHEBI:15377; formula H2O, charge 0; SMILES O
Reaction SMILES (left to right): *CCCCCCCCCCCC(=O)SCCNC(=O)CCNC(=O)[C@H](O)C(C)(C)COP(=O)([O-])OP(=O)([O-])OC[C@H]1O[C@@H](N2C=NC3=C2N=CN=C3N)[C@H](O)[C@@H]1OP(=O)([O-])[O-].[Fe+2].[Fe+2].O=O.[H+].[H+]>>*/C=C/CCCCCCCCCC(=O)SCCNC(=O)CCNC(=O)[C@H](O)C(C)(C)COP(=O)([O-])OP(=O)([O-])OC[C@H]1O[C@@H](N2C=NC3=C2N=CN=C3N)[C@H](O)[C@@H]1OP(=O)([O-])[O-].[Fe+3].[Fe+3].[H]O[H].[H]O[H]
Status: approved, chemically balanced.

Literature: PMID:10563812, PMID:2295634

Enzyme classification: EC 1.14.19.24, acyl-CoA 11-(E)-desaturase
Gene Ontology function: GO:0050600 acyl-CoA 11-(E)-desaturase activity
Cross-references: MetaCyc RXN-16428
Rhea entry RHEA:46396.
